# Enterovirus protein 2C
KEGG ortholog K01516
EC: 3.6.1.15

## Pathways
* Viral genome structure (map03230)
* Viral replication (map03240)
* Virion - Enterovirus (map03263)

## Functional classification
* KEGG Orthology (KO) > Brite Hierarchies > Viral protein families > Viral proteins
* Enzymes > 3. Hydrolases > 3.6  Acting on acid anhydrides > 3.6.1  In phosphorus-containing anhydrides > 3.6.1.15  nucleoside-triphosphate phosphatase
* Viral proteins > +ssRNA viruses > Enterovirus

## Cross-references
* GO: 0017111

## References
* Adams P et al. Poliovirus 2C protein forms homo-oligomeric structures required for ATPase activity. J Biol Chem 284:22012-22021 (2009) doi:10.1074/jbc.M109.031807
* Wang SH et al. The Structure, Function, and Mechanisms of Action of Enterovirus Non-structural Protein 2C. Front Microbiol 11:615965 (2020) doi:10.3389/fmicb.2020.615965
